Reaction: Argipressin + Vasotocin VT1 receptor <-> Receptor-ligand complex (SABIO-RK)

Gallus gallus: enzyme, Q9PTN7. Source: Molecular cloning and functional characterization of a vasotocin receptor subtype that is expressed in the shell gland and brain of the domestic chicken (PMID 10611061).
  - Argipressin + Vasotocin VT1 receptor => Receptor-ligand complex; pH 7.4; Ki(Argipressin) 7.3e-10 ± 1.1e-10 M, Kd(Argipressin) 3.2e-10 M